One subsystem of Human-GEM, a genome-scale metabolic model of Homo sapiens: 1 reaction.

- acylglycerone-phosphate + H+ + NADPH -> NADP+ + lysophosphatidic acid in the peroxisome. Acyl-DHAP Reductase (EC 1.1.1.101), no gene assigned. PMID 23026158, 15376627.

Subsystem: Triacylglycerol synthesis